MNXR99299: Beta oxidation fatty acid

Reaction: NADH (MNXM10) + acetyl-CoA (MNXM1104266) + tetradecanoyl-CoA (MNXM1104283) + H(+) (MNXM1) = (9Z)-hexadecenoyl-CoA (MNXM1364251) + CoA (MNXM727276) + NAD(+) (MNXM8) + H2O (WATER)
Mass and charge balanced.
Compounds:
- NADH (MNXM10; chebi:57945), C21H27N7O14P2, charge -2, SMILES NC(=O)C1=CN([C@@H]2O[C@H](COP(=O)([O-])OP(=O)([O-])OC[C@H]3O[C@@H](N4C=NC5=C4N=CN=C5N)[C@H](O)[C@@H]3O)[C@@H](O)[C@H]2O)C=CC1
- acetyl-CoA (MNXM1104266; chebi:57288), C23H34N7O17P3S, charge -4, SMILES CC(=O)SCCNC(=O)CCNC(=O)[C@H](O)C(C)(C)COP(=O)([O-])OP(=O)([O-])OC[C@H]1O[C@@H](N2C=NC3=C2N=CN=C3N)[C@H](O)[C@@H]1OP(=O)([O-])[O-]
- tetradecanoyl-CoA (MNXM1104283; chebi:57385), C35H58N7O17P3S, charge -4, SMILES CCCCCCCCCCCCCC(=O)SCCNC(=O)CCNC(=O)[C@H](O)C(C)(C)COP(=O)([O-])OP(=O)([O-])OC[C@H]1O[C@@H](N2C=NC3=C2N=CN=C3N)[C@H](O)[C@@H]1OP(=O)([O-])[O-]
- H(+) (MNXM1; mnx:PROTON), H, charge 1, SMILES [H+]
- (9Z)-hexadecenoyl-CoA (MNXM1364251; chebi:61540), C37H60N7O17P3S, charge -4, SMILES CCCCCC/C=C\CCCCCCCC(=O)SCCNC(=O)CCNC(=O)[C@H](O)C(C)(C)COP(=O)([O-])OP(=O)([O-])OC[C@H]1O[C@@H](N2C=NC3=C2N=CN=C3N)[C@H](O)[C@@H]1OP(=O)([O-])[O-]
- CoA (MNXM727276; chebi:57287), C21H32N7O16P3S, charge -4, SMILES CC(C)(COP(=O)([O-])OP(=O)([O-])OC[C@H]1O[C@@H](N2C=NC3=C2N=CN=C3N)[C@H](O)[C@@H]1OP(=O)([O-])[O-])[C@@H](O)C(=O)NCCC(=O)NCCS
- NAD(+) (MNXM8; chebi:57540), C21H26N7O14P2, charge -1, SMILES NC(=O)C1=CC=C[N+]([C@@H]2O[C@H](COP(=O)([O-])OP(=O)([O-])OC[C@H]3O[C@@H](N4C=NC5=C4N=CN=C5N)[C@H](O)[C@@H]3O)[C@@H](O)[C@H]2O)=C1
- H2O (WATER; mnx:WATER), H2O, charge 0, SMILES [H]O[H]

The same reaction in each source database:
- BiGG FAOXC1611402m (Beta oxidation fatty acid): Acetyl-CoA + H+ + Nicotinamide adenine dinucleotide - reduced + Tetradecanoyl-CoA (n-C14:0CoA) = Coenzyme A + H2O H2O + Nicotinamide adenine dinucleotide + Hexadecenoyl-CoA (n-C16:1CoA)
